Jund: innate immunity interactions
Curated in InnateDB. Organism: Mus musculus.

- ELF1 physically interacts with Jund (physical interaction). anti tag coimmunoprecipitation, PMID 7648395
- ETS1 physically interacts with Jund (physical interaction). anti tag coimmunoprecipitation, PMID 7648395
- FLI1 physically interacts with Jund (physical interaction). anti tag coimmunoprecipitation, PMID 7648395
- Jund interacts with Il12rb2 (physical association; Il12rb2 dna). chromatin immunoprecipitation assay, CD8-positive, alpha-beta T cell, spleen, PMID 24584090
- Jund interacts with Il2ra (physical association; Il2ra dna). chromatin immunoprecipitation assay, CD8-positive, alpha-beta T cell, spleen, PMID 24584090
- Jund interacts with Prdm1 (physical association; Prdm1 dna). chromatin immunoprecipitation assay, CD8-positive, alpha-beta T cell, spleen, PMID 24584090
- Jund interacts with Sirt1 (physical association). coimmunoprecipitation, epithelial cell, epidermal cell, PMID 18676681; affinity chromatography technology, PMID 18676681
- Jund physically interacts with Sfpi1 (physical interaction). anti tag coimmunoprecipitation, PMID 7648395
- Stat4 interacts with Jund (transcriptional regulation; Jund dna). chromatin immunoprecipitation array, CD4-positive helper T cell, PMID 19710469